histidinol-phosphate aminotransferase
KEGG ortholog K00817
Symbol: hisC
EC: 2.6.1.9

[Reactions catalysed]
  L-Phenylalanine + 2-Oxoglutarate <=> Phenylpyruvate + L-Glutamate (R00694)
  L-Tyrosine + 2-Oxoglutarate <=> 3-(4-Hydroxyphenyl)pyruvate + L-Glutamate (R00734)
  L-Histidinol phosphate + 2-Oxoglutarate <=> 3-(Imidazol-4-yl)-2-oxopropyl phosphate + L-Glutamate (R03243)

[Pathways]
  Histidine metabolism (map00340)
  Tyrosine metabolism (map00350)
  Phenylalanine metabolism (map00360)
  Phenylalanine, tyrosine and tryptophan biosynthesis (map00400)
  Novobiocin biosynthesis (map00401)
  Tropane, piperidine and pyridine alkaloid biosynthesis (map00960)
  Metabolic pathways (map01100)
  Biosynthesis of secondary metabolites (map01110)
  Biosynthesis of amino acids (map01230)

[Modules]
  Histidine biosynthesis, PRPP => histidine (M00026)

[Functional classification]
  KEGG Orthology (KO) > Brite Hierarchies > Protein families: metabolism > Amino acid related enzymes
  Enzymes > 2. Transferases > 2.6  Transferring nitrogenous groups > 2.6.1  Transaminases > 2.6.1.9  histidinol-phosphate transaminase
  Amino acid related enzymes > Aminotransferase (transaminase) > Class II

[Genes in model organisms]
  Saccharomyces cerevisiae (budding yeast): HIS5
  Arabidopsis thaliana (thale cress): HISN6B, HPA1
  Escherichia coli K-12 MG1655: hisC
  Bacillus subtilis subsp. subtilis 168: hisC
  Schizosaccharomyces pombe (fission yeast): his3
  Oryza sativa japonica (Japanese rice): 4330482
  Mycobacterium tuberculosis H37Rv: hisC1, cobC, hisC2
  Pseudomonas aeruginosa PAO1: PA2531, hisC2, hisC1
  Synechocystis sp. PCC 6803: hisC

[Cross-references]
  COG: COG0079
  GO: 0004400

[References]
  Grisolia V et al. Cloning, structure, and expression of the Escherichia coli K-12 hisC gene. J Bacteriol 164:1317-23 (1985) PMID:2999081
  Alifano P et al. Histidine biosynthetic pathway and genes: structure, regulation, and evolution. Microbiol Rev 60:44-69 (1996) PMID:8852895
